Diethylhexyl Phthalate
Cyprinus carpio, Comparative Toxicogenomics Database, MeSH D004051

Diethylhexyl Phthalate results in decreased expression of mRNA:
- ESR1, ESR2, LHR (PMID 39662688)

Diethylhexyl Phthalate results in increased expression of mRNA:
- AR (PMID 39662688)

Diethylhexyl Phthalate affects the expression of mRNA:
- FSHR (PMID 39662688)

Effects on cell and tissue processes:
- Diethylhexyl Phthalate affects cholesterol metabolic process, in Follicular Fluid (PMID 39662688)
- [Diethylhexyl Phthalate affects cholesterol metabolic process] which results in increased abundance of Cholesterol, in Follicular Fluid (PMID 39662688)
- Diethylhexyl Phthalate affects estrogen metabolic process, in Serum (PMID 39662688)
- [Diethylhexyl Phthalate affects estrogen metabolic process] which results in decreased abundance of Estradiol, in Serum (PMID 39662688)
- Diethylhexyl Phthalate affects female gonad development, in Ovary (PMID 39662688)
- [Diethylhexyl Phthalate affects female gonad development] which affects oocyte morphogenesis, in Ovary, Oocytes (PMID 39662688)
- Diethylhexyl Phthalate results in decreased fertilization (PMID 39662688)
- Diethylhexyl Phthalate affects glucose metabolic process, in Follicular Fluid (PMID 39662688)
- [Diethylhexyl Phthalate affects glucose metabolic process] which results in increased abundance of Glucose, in Follicular Fluid (PMID 39662688)
- Diethylhexyl Phthalate results in decreased hatching (PMID 39662688)
- Diethylhexyl Phthalate affects multicellular organismal reproductive process, in Ovary (PMID 39662688)
- Diethylhexyl Phthalate results in increased necrotic cell death, in Ovary (PMID 39662688)
- Diethylhexyl Phthalate results in decreased oocyte development, in Ovary, Oocytes (PMID 39662688)
- Diethylhexyl Phthalate affects testosterone biosynthetic process, in Serum (PMID 39662688)
- [Diethylhexyl Phthalate affects testosterone biosynthetic process] which results in increased abundance of 11-ketotestosterone, in Serum (PMID 39662688)
